An enzyme

## Reaction
ATP + riboflavin = ADP + FMN

## Reactions in KEGG
ATP + Riboflavin <=> ADP + FMN (R00549)

## Substrates
ATP; riboflavin

## Products
ADP; FMN

## Pathways
Riboflavin metabolism (map00740)
Metabolic pathways (map01100)
Biosynthesis of secondary metabolites (map01110)

This enzyme is riboflavin kinase.
EC 2.7.1.26
Class: Transferases > Transferring phosphorus-containing groups > Phosphotransferases with an alcohol group as acceptor
Systematic name: ATP:riboflavin 5'-phosphotransferase
Also called: flavokinase; FK; RFK

## Comment
The cofactors FMN and FAD participate in numerous processes in all organisms, including mitochondrial electron transport, photosynthesis, fatty-acid oxidation, and metabolism of vitamin B6, vitamin B12 and folates [5]. While monofunctional riboflavin kinase is found in eukaryotes, some bacteria have a bifunctional enzyme that exhibits both this activity and that of EC 2.7.7.2, FMN adenylyltransferase [5]. A divalent metal cation is required for activity (with different species preferring Mg2+, Mn2+ or Zn2+). In Bacillus subtilis, ATP can be replaced by other phosphate donors but with decreasing enzyme activity in the order ATP > dATP > CTP > UTP [6].

## Orthologs
riboflavin kinase / FMN hydrolase (FHY, K20884): Arabidopsis FMN/FHY
riboflavin kinase / FMN adenylyltransferase (ribF, K11753): E. coli ribF
riboflavin kinase (RFK, FMN1, K00861): human RFK; budding yeast FMN1

## History
EC 2.7.1.26 created 1961, modified 2007

## References
CHASSY BM et al. THE EFFECT OF THE LENGTH OF THE SIDE CHAIN OF FLAVINS ON REACTIVITY WITH FLAVOKINASE. J Biol Chem 240:1338-40 (1965) PMID:14284745
GIRI KV et al. Studies on plant flavokinase. Biochem J 70:66-71 (1958) PMID:13584303
KEARNEY EB. The interaction of yeast flavokinase with riboflavin analogues. J Biol Chem 194:747-54 (1952) PMID:14927668
McCormick DB and Butler RC. Substrate specificity of liver flavokinase. Biochim Biophys Acta 65:326-332 (1962)
Sandoval FJ and Roje S. An FMN hydrolase is fused to a riboflavin kinase homolog in plants. J Biol Chem 280:38337-45 (2005) PMID:16183635
Solovieva IM et al. Main physicochemical features of monofunctional flavokinase from Bacillus subtilis. Biochemistry (Mosc) 68:177-81 (2003) PMID:12693963
Solovieva IM et al. The ribR gene encodes a monofunctional riboflavin kinase which is involved in regulation of the Bacillus subtilis riboflavin operon. Microbiology 145 ( Pt 1):67-73 (1999) PMID:10206712
